# CORO7 (coronin 7)

Organism: Homo sapiens
Source: PhosphoSitePlus regulatory sites

Modified sites with a known effect (3):
- Y712 phosphorylation: SERQLLLyEAEALAG | function: phosphorylation | process: signaling pathway regulation | note: inhibits phosphorylation of YAP7 and hence the Hippo signaling pathway | PMID 33162394
- Y738 phosphorylation: PSTLLPSyDPDTGLV | function: phosphorylation | process: signaling pathway regulation | note: inhibits phosphorylation of YAP7 and hence the Hippo signaling pathway | PMID 33162394
- Y758 phosphorylation: GDTRVFLyELLPESP | function: phosphorylation | process: signaling pathway regulation | note: inhibits phosphorylation of YAP7 and hence the Hippo signaling pathway | PMID 33162394

Protein type: Vesicle
UniProt: P57737
